histamine degradation

Organism: Homo sapiens
Source: HumanCyc (Pathway Commons 12) PWY-6181

General Background histamine is a biologically active diamine with important roles; it is involved in the immune response, gastric secretion, neurotransmission and cell growth. histamine metabolism includes its biosynthesis, degradation, storage, secretion and receptor interaction. Most current anti-histamine drugs interfere with cellular receptor interaction (reviewed in (PMID 15612036, 18377770)). The transport and compartmentalization of histamine in relevant cell types is an important area about which little is currently known (PMID 16648665). In some cells, histamine and polyamine metabolism may be interrelated (reviewed in (PMID 16364195)). See pathway histamine biosynthesis. About This Pathway histamine released from histamine-producing cells can be inactivated several ways in order to terminate its effects on the receptors of target cells. It can be inactivated by S-adenosyl-L-methionine-dependent methylation, or oxidized to imidazole_acetaldehyde. The relative contributions of the enzymes catalyzing these two reactions differs among tissues (in (PMID 11566133)). These histamine metabolizing enzymes can control the levels of released histamine. The metabolic fate of the product of diamine oxidase, imidazole_acetaldehyde, is unclear. It may be metabolized by alcohol dehydrogenase to 4-imidazoleacetate, as shown. Transport of histamine and Nτ-methylhistamine into cells via organic cation transporters has been suggested to be involved in the inactivation system (reviewed in (PMID 16364195, 12102747, 16648665)).
PMID: 16364195, 6125565

Steps in order:

(1) histamine + H2O + oxygen → imidazole acetaldehyde + ammonia + hydrogen peroxide + H+
Inputs: O2 + histamine + H2O
Outputs: ammonia + hydrogen peroxide + H+ + imidazole acetaldehyde
Compartment: cytosol
Enzyme or catalyst: ABP (AOC1) [peroxisome] | RAO (AOC2) (EC 1.4.3.22)
Where:
  imidazole acetaldehyde = imidazole-4-acetaldehyde
Next: step 2, step 3, step 4

(2) histamine + S-adenosyl-L-methionine → S-adenosyl-L-homocysteine + Nτ-methylhistamine + H+
This enzyme catalyzes the S-adenosyl-L-methionine-dependent Nτ methylation of histamine by transferring a methyl group from S-adenosyl-L-methionine to the Nε2 atom of the imidazole ring (in (PMID 11566133)). The kinetic constants are for native, partially purified, renal cortical enzyme (PMID 8145732). The enzyme has high substrate specificity, although its is sensitive to a variety of inhibitors, including those shown here (in (PMID 16168438)).
Inputs: S-adenosyl-L-methionine + histamine
Outputs: S-adenosyl-L-homocysteine + H+ + Nτ-methylhistamine
Compartment: cytosol
Enzyme or catalyst: HMT (HNMT); inhibited by S-adenosyl-L-homocysteine; inhibited by metoprine; inhibited by amodiaquine; inhibited by tacrine; inhibited by diphenhydramine (EC 2.1.1.8)
PMID: 8145732

(3) histamine + L-glutamate + ATP → N-alpha-gamma-L-glutamylhistamine + ADP + phosphate + H+
Inputs: glt + ATP + histamine
Outputs: N-alpha-gamma-L-glutamylhistamine + ADP + H+ + phosphate
Compartment: cytosol
EC 6.3.2.18

(4) imidazole acetaldehyde + NAD+ + H2O → 4-imidazoleacetate + NADH + 2 H+
Inputs: H2O + NAD+ + imidazole acetaldehyde
Outputs: NADH + 4-imidazoleacetate + 2 H+
Compartment: cytosol
EC 1.2.1.3

Participating genes (3): AOC1, AOC2, HNMT